Triacylglycerol (16:0/18:1(9Z)/18:3(5Z,9Z,12Z)) (cpd30573) in ModelSEED biochemistry

Formed in:
- 1,2-Diacyl-sn-glycerol (1-hexadecanoyl,2-(9Z)-octadecenoyl, 16:0/18:1(9Z)) + pinolenyl-coa <=> CoA + Triacylglycerol (16:0/18:1(9Z)/18:3(5Z,9Z,12Z)) (rxn34809)
Consumed in:
- H2O + Triacylglycerol (16:0/18:1(9Z)/18:3(5Z,9Z,12Z)) <=> H+ + 1,2-Diacyl-sn-glycerol (1-hexadecanoyl,2-(9Z)-octadecenoyl, 16:0/18:1(9Z)) + pinolenic acid (18:3(5Z,9Z,12Z)) (rxn35103)